7,8-dihydroneopterin triphosphate biosynthesis in Neisseria meningitidis serogroup A / serotype 4A (strain DSM 15465 / Z2491)

Class: Cofactor biosynthesis

Sub-pathway: 7,8-dihydroneopterin triphosphate from GTP
Step 1 of 1: GTP cyclohydrolase FolE2, gene folE2 (NMA1013), UniProt Q9JV35, EC 3.5.4.16
  GTP + H2O = 7,8-dihydroneopterin 3'-triphosphate + formate + H(+) [RHEA:17473]
  Function: Converts GTP to 7,8-dihydroneopterin triphosphate.
  Evidence for the pathway: by sequence model
